Relations of Homo sapiens MBOAT1 in HumanCyc, through Pathway Commons
Pathway Commons derived these pairs by rule from the database's reactions. Any PMIDs belong to those reactions, and may not test the pair.

MBOAT1 catalyses a step that follows the step catalysed by AGK; ENPP2 [PMID 14998370].
MBOAT1 catalyses a step that precedes the step catalysed by AACS [PMID 7061490, 12623130, 18195019, 18287005, 18458083, 18772128 and 4 more]; ABHD14B [PMID 31478652]; ACAA1 [PMID 6766863, 11330072]; ACAA2 [PMID 18371312]; ACAT1 [PMID 5725512, 17371050]; ACAT2 [PMID 15733928]; ACLY [PMID 1371749, 18195019, 18287005, 18458083, 18772128, 18781350 and 8 more]; ACSBG1 [PMID 10954726, 12975357, 16371355, 18195019, 18287005, 18458083 and 3 more]; ACSBG2 [PMID 10954726, 12975357, 16371355, 18195019, 18287005, 18458083 and 3 more]; ACSF3 [PMID 21846720]; ACSL1 [PMID 10548543, 17379924, 17681178, 18195019, 18287005, 18458083 and 3 more]; ACSL3 [PMID 10548543, 11889465, 12525535, 17379924, 17681178, 18003621 and 7 more]; ACSL6 [PMID 10548543, 15655248, 17379924, 17681178, 18195019, 18287005 and 4 more]; ACSM1 [PMID 10434065, 11470804]; ACSM3; ACSM4; ACSM5; ACSM6; ACSS1; ACSS2 [PMID 10843999, 18195019, 18287005, 18458083, 18772128, 18781350 and 1 more]; ACSS3; ALDH1B1; ALDH3A1; ALDH3B1; ALDH3B2.
MBOAT1 catalyses a step that precedes the step catalysed by ALDH6A1 [PMID 1527093, 10947204]; BCKDHA [PMID 2365818, 3718468, 9621512]; BCKDHB [PMID 2365818, 3718468, 9621512]; CPT1A [PMID 9691089]; CPT1B [PMID 9344464]; CPT1C; CPT2 [PMID 1528846]; DBT [PMID 2365818, 3718468, 9621512]; DHTKD1 [PMID 23141293]; DLD [PMID 2365818, 3718468, 9621512]; HADHB [PMID 7639525]; SCP2 [PMID 10706581]; SLC27A2 [PMID 10198260, 10479480, 10749848, 11980911, 18195019, 18287005 and 6 more]; SLC27A4 [PMID 15653672]; SLC27A5 [PMID 10479480, 10749848, 11980911, 18195019, 18287005, 18458083 and 3 more].